LRTOMT mutation
KEGG variant 220074v1, Homo sapiens
Type: Loss of function
Gene: LRTOMT  transmembrane O-methyltransferase isoform LRTOMT2a

Variations:
- mutations; OmimVar: 612414

Networks:
- Neuroactive ligand signaling (nt06544)

Diseases:
- Deafness, autosomal recessive (H00605)

References:
- Ahmed ZM et al. Mutations of LRTOMT, a fusion gene with alternative reading frames, cause nonsyndromic deafness in humans. Nat Genet 40:1335-40 (2008) doi:10.1038/ng.245
- Du X et al. A catechol-O-methyltransferase that is essential for auditory function in mice and humans. Proc Natl Acad Sci U S A 105:14609-14 (2008) doi:10.1073/pnas.0807219105
